Rienksma2014 - Genome-scale constraint-based metabolic model of M.tuberculosis (BioModels MODEL1411110000): Citrate cycle (TCA cycle)
Organism: Mycobacterium tuberculosis
13 reactions and 28 genes.

- ATP + HCO3- + H+ + Pyruvate → ADP + Orthophosphate + Oxaloacetate in the cytoplasm. R00344 (EC 6.4.1.1), encoded by Rv2967c.
- H2O + Propanoyl-CoA + Oxaloacetate → CoA + 2-Methylcitrate in the cytoplasm. R00931 (EC 2.3.3.5), encoded by Rv1131.
- NAD+ + (S)-Malate ⇌ H+ + NADH + Oxaloacetate in the cytoplasm. R00342 (EC 1.1.1.37), encoded by Rv1240.
- H2O + Acetyl-CoA + Oxaloacetate → CoA + Citrate in the cytoplasm. R00351 (EC 2.3.3.1), encoded by Rv0896 or Rv0889c.
- Citrate → Acetate + Oxaloacetate in the cytoplasm. R00362 (EC 4.1.3.6), encoded by Rv3075c or Rv2498c.
- Citrate ⇌ H2O + cis-Aconitate in the cytoplasm. R01325 (EC 4.2.1.3), encoded by Rv1475c.
- H2O + cis-Aconitate ⇌ Isocitrate in the cytoplasm. R01900 (EC 4.2.1.3), encoded by Rv1475c.
- NADP+ + Isocitrate → H+ + 2-Oxoglutarate + CO2 + NADPH in the cytoplasm. R00267 (EC 1.1.1.41, 1.1.1.42), encoded by Rv3339c or Rv0066c.
- 2-Oxoglutarate → CO2 + Succinate semialdehyde in the cytoplasm. R00272 (EC 4.1.1.71), encoded by Rv1248c or Rv0555.
- 2 H+ + CO2 + 2 Reduced ferredoxin + Succinyl-CoA ⇌ CoA + 2-Oxoglutarate + 2 Oxidized ferredoxin in the cytoplasm. R01197 (EC 1.2.7.3), encoded by Rv1248c or (Rv2454c and Rv2455c).
- ADP + Orthophosphate + Succinyl-CoA ⇌ ATP + CoA + Succinate in the cytoplasm. R00405 (EC 6.2.1.5), encoded by Rv0952 and Rv0951.
- Succinate + FAD ⇌ Fumarate + FADH2 in the cytoplasm. R00408 (EC 1.3.99.1), encoded by (Rv3318 and Rv3319 and Rv3316 and Rv3317) or (Rv0247c and Rv0248c and Rv0249c) or (Rv1552 and Rv1553 and Rv1554 and Rv1555).
- H2O + Fumarate ⇌ (S)-Malate in the cytoplasm. R01082 (EC 4.2.1.2), encoded by Rv1098c.